Enzyme: N-acylglucosamine-6-phosphate 2-epimerase
EC 5.1.3.9
Class: Isomerases > Racemases and epimerases > Acting on carbohydrates and derivatives
Systematic name: N-acyl-D-glucosamine-6-phosphate 2-epimerase
Also called: acylglucosamine-6-phosphate 2-epimerase; acylglucosamine phosphate 2-epimerase

[Reaction]
- N-acyl-D-glucosamine 6-phosphate = N-acyl-D-mannosamine 6-phosphate

[Reactions in KEGG]
- N-Acetyl-D-glucosamine 6-phosphate <=> N-Acetyl-D-mannosamine 6-phosphate (R02087)
- N-Acyl-D-mannosamine 6-phosphate <=> N-Acyl-D-glucosamine 6-phosphate (R02770)

[Substrates]
- N-acyl-D-glucosamine 6-phosphate

[Products]
- N-acyl-D-mannosamine 6-phosphate

[Pathways]
- Amino sugar and nucleotide sugar metabolism (map00520)
- Metabolic pathways (map01100)

[Comment]
- The enzyme found in bacteria accepts N-acetyl and N-glycoloyl derivatives [1].

[Orthologs]
- N-acylglucosamine-6-phosphate 2-epimerase (nanE, K01788): E. coli nanE
- N-acetylmannosamine-6-phosphate 2-epimerase / N-acetylmannosamine kinase (nanEK, K13967)

[History]
- EC 5.1.3.9 created 1972

[References]
- GHOSH S and ROSEMAN S. THE SIALIC ACIDS. IV. N-ACYL--D-GLUCOSAMINE 6-PHOSPHATE  2-EPIMERASE. J Biol Chem 240:1525-30 (1965) PMID:14285487
- Manjunath L et al. Crystal structures and kinetic analyses of N-acetylmannosamine-6-phosphate 2-epimerases from Fusobacterium nucleatum and Vibrio cholerae. Acta Crystallogr F Struct Biol Commun 74:431-440 (2018) PMID:29969107
- Currie MJ et al. N-acetylmannosamine-6-phosphate 2-epimerase uses a novel substrate-assisted mechanism to catalyze amino sugar epimerization. J Biol Chem 297:101113 (2021) PMID:34437902
